Possible Homo sapiens genes, matched automatically to the figure's text: APC, CTNNB1, RHO, NLK, RUNX2, LRP6, LRP5

Caption: Wnt signaling. In the absence of a Wnt signal, β-catenin is targeted for degradation by a protein complex that contains axin and glycogen synthase kinase 3 (GSK3). Binding of Wnt ligand to the frizzled and low-density lipoprotein receptor-related protein 5 or 6 (LRP5/6) receptors leads to stabilization of β-catenin and its translocation to the nucleus to activate transcription of target genes. Noncanonical/Wnt signals are transduced through frizzled family receptors and Ror2/RYK coreceptors to Dsh-dependent (Rho family guanosine-5'-triphosphate [GTP]ases and Jun N-terminal kinase [JNK]) or Ca2+ -dependent signaling cascades. Wnt/β-catenin signaling has a major role in osteoblast proliferation and differentiation during embryonic development and after birth. Wnt pathway in osteoblasts is also controlled by osterix, an osteoblast-specific transcription factor. Mechanical loading and unloading of bone is perceived by the osteocyte, triggering release or inhibition of biochemical signals including sclerostin. Negative regulators of Wnt signaling including secreted frizzled-related proteins (sFRP), Dickkopf-1 (Dkk1), Wnt-inhibitory factor-1 (WIF), Cerberus (Cer), Wnt modulator of surface ectoderm (Wise), and bone-specific sclerostin all act extracellularly. The binding of the Wnt antagonist Dkk1 results in the formation of Dkk1-LRP5/6-Kremen complex and endocytosis and degradation of LRP5/6, making it unavailable to interact with Wnt and frizzled. The Wnt inhibitor Wise also binds to the Wnt coreceptors LRP. In contrast to broadly expressed Dkk1, expression of sclerostin is restricted to osteocytes. Sclerostin binds to LRP5 and prevents the formation of a Wnt-LRP–frizzled complex. sFRPs may bind Wnts or frizzleds. sFRP also has been shown to bind to receptor activator for nuclear factor-κB (RANKL) and prevent osteoclastogenesis. APC—adenomatous polyposis coli; NFAT—nuclear factor of activated T cells; NLK—nemo-like kinase; OPG—osteoprotegerin; PKC—protein kinase C; TCF—T-cell factors.
Paper: Targeting the Wnt Signaling Pathway to Augment Bone Formation. Mohammad Shahnazari, et al. Curr Osteoporos Rep. ;6(4):142-148. PMC3891875, Figure 1
Pathway figure: Wnt signaling
